Drug: Pimetine hydrochloride (USAN)
KEGG drug D05481

## Properties
* Formula: C16H26N2. 2HCl
* Exact mass: 318.1630
* Mol weight: 319.31

## Efficacy
* Antihyperlipidemic (hyperlipoproteinemia)

## Comment
* Antihyperlipoproteinemic

## Cross-references
* CAS: 4991-68-8
* PubChem: 47207150
* LigandBox: D05481
* NIKKAJI: J244.702I
